Cadmium
Tigriopus japonicus, Comparative Toxicogenomics Database, MeSH D002104

Cadmium results in increased expression of mRNA:
- HSPB6, HSPD1 (PMID 25058597)

Effects on cell and tissue processes:
- Cadmium results in increased glutathione peroxidase activity (PMID 25058597)
- Cadmium results in increased glutathione transferase activity (PMID 25058597)
- Cadmium results in increased superoxide dismutase activity (PMID 25058597)
